Organism: Mus musculus
Source: TRRUST v2
Content: regulatory links found by sentence-based text mining and checked by hand

Activated targets (25):
- Abca3 (ATP-binding cassette, sub-family A member 3): PMID 17890326
- Abcd2 (ATP-binding cassette, sub-family D member 2): PMID 18834645
- Acaca (acetyl-Coenzyme A carboxylase alpha): PMID 23137031
- Acss2 (acyl-CoA synthetase short-chain family member 2): PMID 11435428, 11739104
- Adipoq (adiponectin, C1Q and collagen domain containing): PMID 18669923
- Ankrd2 (ankyrin repeat domain 2): PMID 23824195
- Cd5l (CD5 antigen-like): PMID 22493063
- Cdkn1a (cyclin dependent kinase inhibitor 1A): PMID 16199872
- Cidea (cell death-inducing DNA fragmentation factor, alpha subunit-like effector A): PMID 20542418, 20575761, 22278400
- Clu (clusterin): PMID 21549685
- Cyp8b1 (cytochrome P450, family 8, subfamily b, polypeptide 1): PMID 15249218
- Elovl3 (ELOVL fatty acid elongase 3): PMID 17003504
- Fas (Fas cell surface death receptor): PMID 10962028, 11855808
- Fasn (fatty acid synthase): PMID 11855808, 23137031, 9421459, 11790787, 16891625, 17197698, 17456898, 18281474, 22279139
- Gpam (glycerol-3-phosphate acyltransferase, mitochondrial): PMID 9054427, 22721968
- Lep (leptin): PMID 9421459
- Lipe (lipase E, hormone sensitive type): PMID 16234270
- Nlrp1a (NLR family, pyrin domain containing 1A): PMID 21531336
- Npc1 (NPC intracellular cholesterol transporter 1): PMID 18272928
- Nr0b2 (nuclear receptor subfamily 0, group B, member 2): PMID 15123650
- Pla2g6 (phospholipase A2, group VI): PMID 20032468
- Ppargc1a (peroxisome proliferative activated receptor, gamma, coactivator 1 alpha): PMID 19962449
- Retn (resistin): PMID 15489540
- Slc2a4 (solute carrier family 2 (facilitated glucose transporter), member 4): PMID 16787385
- Thrsp (thyroid hormone responsive): PMID 23348573

Repressed targets (3):
- Fbxw7 (F-box and WD-40 domain protein 7): PMID 22710480
- Il17a (interleukin 17A): PMID 21266768
- Kcnj3 (potassium inwardly-rectifying channel, subfamily J, member 3): PMID 18060044

Targets, direction not stated (8):
- Elovl5 (ELOVL fatty acid elongase 5): PMID 19136075
- Fabp6 (fatty acid binding protein 6): PMID 11684682
- Gck (glucokinase): PMID 11855808
- Hmgcr (3-hydroxy-3-methylglutaryl-Coenzyme A reductase): PMID 19095962
- Hmox1 (heme oxygenase 1): PMID 17452746
- Mstn (myostatin): PMID 18334608, 24451368
- Ptgds (prostaglandin D2 synthase (brain)): PMID 17439953
- Scd1 (stearoyl-Coenzyme A desaturase 1): PMID 11414710, 22279139

Transcription factor: Srebf1 (sterol regulatory element binding transcription factor 1)
